Pathway figure: Signaling pathways involved in GBM-induced apoptosis
Paper: The mechanisms of graphene-based materials-induced programmed cell death: a review of apoptosis, autophagy, and programmed necrosis. Lingling Ou, et al. Int J Nanomedicine. 2017;12:6633-6646. PMC5595361, Figure 1
Candidate Homo sapiens genes, from OCR of the figure and alias matching: TNF, FAS, BAX

Caption: The signaling pathways involved in GBM-induced apoptosis. The schematic diagram delineates the extrinsic (death receptor pathway) and intrinsic (mitochondrial pathway) pathways of apoptosis. GBMs may induce apoptosis through mitochondrial pathways and the MAPKs- and TGF-β-related signaling pathways. Mitochondria act as major control points involving in regulation of apoptosis. Caspases (caspase-3, caspase-8), PARP, and Bcl-2 protein family proapoptotic members (Bim and Bax) are activated and mitochondrial outer membrane permeabilization and the loss of mitochondrial membrane permeabilization occur, and are involved in the pathways during GBM-induced apoptosis.Abbreviation: GBMs, graphene-based materials.
